Regulon: YtrA regulon
Species: Bacillus subtilis 168
Database: DBTBS 4.1
Description: GntR family
Regulator gene: transcriptional regulator (GntR family, cell wall antibiotics)
Positions: relative to the transcription start

Repressed targets (1):
Operon ytrABCDEF
  - ytrA, transcriptional regulator (GntR family, cell wall antibiotics): SigA promoter, Yoshida KI, et al. (2000): RG NB PE
